Relations of Homo sapiens BMP6 in Comparative Toxicogenomics Database, through Pathway Commons
This database curates links between chemicals and genes. Its gene-to-gene pairs are inferred by rule, often only because both genes are linked to the same chemical, so the cited papers may not show a direct effect.

BMP6 changes the state of HAMP; MAPK1; MAPK3; SMAD1 [PMID 10504300, 16931515]; SMAD5 [PMID 9442019, 10504300, 15975920, 16931515]; STAT3.
BMP6 controls expression of CYP11A1 [PMID 18936084]; CYP19A1 [PMID 18936084]; DUSP12; DUSP14; DUSP2; FOXN1; GREM1; HAMP [PMID 24746831]; HSD3B1 [PMID 18936084]; ID1; KRT1; KRT10; OXT [PMID 18936084]; SMAD4 [PMID 24746831]; SNAI1; SOST; STAR [PMID 18936084].
BMP6 has its expression controlled by EGF [PMID 24758408]; INS [PMID 28628672]; NOG [PMID 27188386].
BMP6 is affected by 1-chloro-2,4-dinitrobenzene [PMID 17374397]; 1-phenyl-1-cyclopentanecarboxylic acid 2-[2-(diethylamino)ethoxy]ethyl ester [PMID 32816093]; 17beta-estradiol [PMID 20660070, 21795739, 24758408, 31614463]; 2,2',5,5'-tetrachlorobiphenyl [PMID 36804509]; 2,3,7,8-tetrachlorodibenzodioxine [PMID 14761676, 28213091, 30398377, 36370075]; 3,3',5-triiodo-L-thyronine [PMID 14761676]; 3,4-dichloroaniline [PMID 24172598]; 3-isobutyl-1-methyl-7H-xanthine [PMID 28628672]; 4,4'-sulfonyldiphenol [PMID 28628672]; 4-aminosalicylic acid [PMID 32816093]; 5-aza-2'-deoxycytidine [PMID 18688853]; 8-Br-cAMP [PMID 20147733, 22079614]; Aflatoxin B2 alpha [PMID 30157460]; BKM120 [PMID 36139627]; Benzamil [PMID 25633564]; CGS 15943 [PMID 25633564]; Calcimycin [PMID 21331654]; Fulvic acid [PMID 21331654]; Iproniazid [PMID 32816093]; N(alpha)-methyl-L-tryptophan [PMID 31054353]; Nor-9-carboxy-delta9-THC [PMID 30521419]; Resveratrol [PMID 12002526]; S-(1,2-dichlorovinyl)-L-cysteine [PMID 35811015]; Trihexyphenidyl [PMID 32816093]; acetylsalicylic acid [PMID 32816093].
BMP6 is affected by alatrofloxacin [PMID 32816093]; all-trans-retinoic acid [PMID 15268896, 17196394]; alpidem [PMID 32816093]; aluminium oxide [PMID 19464052]; amodiaquine [PMID 32816093]; apomorphine [PMID 25633564]; arsenite(3-) [PMID 23974009]; benzatropine [PMID 32816093]; benzo[a]pyrene [PMID 19770486, 20064835, 27901495]; biperiden [PMID 32816093]; bisphenol A [PMID 27685785, 28628672, 30075455, 30816183, 32528016, 34947998]; bisphenol F [PMID 28628672]; bromfenac [PMID 32816093]; butanal [PMID 26079696]; calcitriol [PMID 15268896, 16002434]; carbamazepine [PMID 25979313]; cobalt dichloride [PMID 19320972, 25633564]; cyclosporin A [PMID 25562108, 33631201]; desferrioxamine B [PMID 25633564, 32816093]; dexamethasone [PMID 15268896, 28628672]; diclofenac [PMID 32816093]; diphenhydramine [PMID 32816093]; dipotassium bis[mu-tartrato(4-)]diantimonate(2-) trihydrate [PMID 28713220]; diuron [PMID 24172598]; dorsomorphin [PMID 25633564, 27188386].
BMP6 is affected by doxorubicin [PMID 29803840]; ellagic acid [PMID 12002526]; esmolol [PMID 32816093]; ethambutol [PMID 32816093]; etodolac [PMID 32816093]; etoposide [PMID 25633564]; eugenol [PMID 17374397]; ferric ammonium citrate [PMID 25633564]; fludrocortisone [PMID 32816093]; flutamide [PMID 32816093]; geraniol [PMID 27683099]; heparin [PMID 25633564]; indometacin [PMID 28628672]; kenpaullone [PMID 25633564]; ketoconazole [PMID 32816093]; levofloxacin [PMID 32816093]; lipopolysaccharide [PMID 35811015]; lumiracoxib [PMID 32816093]; mebendazole [PMID 32816093]; mercury dibromide [PMID 26272509, 27188386]; methylisothiazolinone [PMID 31629900]; nefazodone [PMID 32816093]; nevirapine [PMID 32816093]; nickel atom [PMID 23195993]; nickel sulfate [PMID 16780908, 17374397].
BMP6 is affected by nimesulide [PMID 32816093]; octreotide [PMID 23137853]; p-chloromercuribenzoic acid [PMID 26272509, 27188386]; paracetamol [PMID 21420995]; pasireotide [PMID 23137853]; penbutolol [PMID 32816093]; phorbol 13-acetate 12-myristate [PMID 21331654]; pioglitazone [PMID 32816093]; pirprofen [PMID 32816093]; poly(ethylene glycol) [PMID 24888373]; polychlorobiphenyl [PMID 14761676]; procyclidine [PMID 32816093]; progesterone [PMID 20660070]; propanal [PMID 26079696]; protriptyline [PMID 32816093]; silicon dioxide [PMID 25895662, 28425640]; sodium arsenite [PMID 23566955, 28589171, 28713220]; sotorasib [PMID 36139627]; tienilic acid [PMID 32816093]; trametinib [PMID 36139627]; trazodone [PMID 32816093]; trichostatin A [PMID 28542535]; triclosan [PMID 20507366]; triprolidine [PMID 32816093]; tris(2-butoxyethyl) phosphate [PMID 29024780].
BMP6 is affected by troglitazone [PMID 32816093]; urethane [PMID 28818685]; valproic acid [PMID 19136453, 21427059, 23179753, 27188386, 28001369, 29154799 and 1 more]; zafirlukast [PMID 32816093].